Caption: UPR activation. ROS enters the ER and causes ER stress. ER stress would create ROS inside the ER and vice versa. Inflammation induced by ROS increases protein synthesis to produce proinflammatory proteins. ER stress releases BiP from the luminal domain of the stress sensors (PERK, IRE1α, and ATF6). Once activated, ATF6 and PERK stimulate chaperone (BiP, ERp72, and PDI) expression. The chaperones will remove proteins, further inducing protein synthesis. The increased protein synthesis causes impairment in protein folding and produces misfolded proteins. The misfolded proteins create more ER stress and vice versa. The activated PERK phosphorylated eIF2α that supports ATF4 translation. ATF4 mediates and, therefore, increases protein synthesis. IRE1α activation results in the initiation of IRE1α-JUN N-terminal kinase (JNK) signaling, which activates beclin-1. ATF4 and beclin-1 trigger the autophagy-lysosomal pathway, creating autophagosomes, causing autophagy and even cell death. ROS, reactive oxygen species; ER, endoplasmic reticulum; BiP, binding immunoglobulin protein; PERK, protein kinase RNA-like ER kinase; IRE1α, inositol-requiring protein; ATF, activating transcription factor; PDI, protein disulfide isomerase; JNK, JUN N-terminal kinase.
Paper: The pathology of oxidative stress-induced autophagy in a chronic rotator cuff enthesis tear. Renaldi Prasetia, et al. Front Physiol. 2023;14:1222099. PMC10518619, F5
Pathway figure: Pathology of oxidative stress-induced autophagy in a chronic rotator cuff enthesis tear
